MNXR201038: reaction in the MetaNetX namespace

Reaction: reduced [NADPH--hemoprotein reductase] (MNXM1090405) + a 14alpha-methyl steroid (MNXM114609) + O2 (MNXM735438) = oxidized [NADPH--hemoprotein reductase] (MNXM1090406) + a 14alpha-hydroxymethyl steroid (MNXM1133722) + H2O (WATER)
Not balanced or not checked.
Compounds:
- reduced [NADPH--hemoprotein reductase] (MNXM1090405; rheaG:11964)
- a 14alpha-methyl steroid (MNXM114609; chebi:138029), C20H33*, charge 0, SMILES [*]C1CC[C@@]2(C)C3CCC4CCCCC4(C)C3CCC12C
- O2 (MNXM735438; chebi:15379), O2, charge 0, SMILES O=O
- oxidized [NADPH--hemoprotein reductase] (MNXM1090406; rheaG:11965)
- a 14alpha-hydroxymethyl steroid (MNXM1133722; chebi:176901), C20H33O*, charge 0, SMILES [*]C1CC[C@@]2(CO)C3CCC4CCCCC4(C)C3CCC12C
- H2O (WATER; mnx:WATER), H2O, charge 0, SMILES [H]O[H]

The same reaction in each source database:
- Rhea 68060: a 14alpha-methyl steroid + reduced [NADPH--hemoprotein reductase] + O2 = a 14alpha-hydroxymethyl steroid + oxidized [NADPH--hemoprotein reductase] + H2O + H(+)
